monascin
Mus musculus, Comparative Toxicogenomics Database, MeSH C517880

Monascin results in increased expression of mRNA:
- Nr1h4, Ppara, Ppargc1a (PMID 24275089)

Interactions in context:
- monascin affects the reaction [PPARA protein affects the oxidation of Fatty Acids] (PMID 24275089)
- monascin binds to and results in increased activity of PPARA protein (PMID 24275089)

Effects on cell and tissue processes:
- monascin affects negative regulation of cytokine production involved in inflammatory response, in Liver (PMID 24275089)
- monascin affects negative regulation of fatty acid transport, in Hepatocytes, Cell Line (PMID 24275089)
- monascin affects negative regulation of lipid biosynthetic process, in Hepatocytes, Cell Line (PMID 24275089)
- monascin affects positive regulation of cAMP-dependent protein kinase activity, in Liver (PMID 24275089)
- monascin affects positive regulation of fatty acid beta-oxidation, in Hepatocytes, Cell Line (PMID 24275089)
- monascin affects positive regulation of fatty acid beta-oxidation, in Liver (PMID 24275089)
